MS 857
Canis lupus familiaris, Comparative Toxicogenomics Database, MeSH C059136

MS 857 results in decreased activity of protein:
- PDE3B (PMID 2468058)
